Relations of Homo sapiens SOX2 in PhosphoSitePlus, through Pathway Commons

SOX2 has its phosphorylation controlled by AKT1 [PMID 30894683]; CDK2 [PMID 19144917, 19664995, 21406692, 21983960, 22474382, 34497381]; EGFR [PMID 31823521]; GSK3B [PMID 19144917, 19664995, 20815410, 21406692, 21983960, 22474382 and 5 more]; PRKDC [PMID 19144917, 19664995, 20815410, 21406692, 21983960, 22474382 and 5 more].